# Validoxylamine A
KEGG compound C17700

[Properties]
* Formula: C14H25NO8
* Exact mass: 335.1580
* Mol weight: 335.35

[Reactions]
* Validoxylamine A 7'-phosphate + H2O <=> Validoxylamine A + Orthophosphate (R11240, EC 3.1.3.101)
* Validoxylamine A + UDP-glucose <=> Validamycin A + UDP (R11241, EC 2.4.1.338)

[Pathways]
* Acarbose and validamycin biosynthesis (map00525)
* Metabolic pathways (map01100)
* Biosynthesis of secondary metabolites (map01110)

[Modules]
* Validamycin A biosynthesis, sedoheptulopyranose-7P => validamycin A (M00815)

[Cross-references]
* PubChem: 315431299
* PDB-CCD: VDM[PDBj]
